KRT17 (keratin 17)
Signalling relations curated in SPIKE. Organism: Homo sapiens.

Interacts with: CCDC85B (Y2H) [PMID 16189514]; APC (Y2H) [PMID 20936779]; EGFR (Y2H) [PMID 17145710]; KRT6A (IP) [PMID 16189514]; GRB2 (Y2H) [PMID 12577067, 17145710]